TA 606
organism not stated, Comparative Toxicogenomics Database, MeSH C112300

Effects on cell and tissue processes:
- TA 606 inhibits the reaction [AGT protein results in increased regulation of blood pressure], in Cardiovascular System (PMID 10580372)
